Kinetic measurements of one enzymatic reaction
Escherichia coli: lactoylglutathione lyase (EC 4.4.1.5).
  - forward direction; rate law Michaelis-Menten; recombinant; pH 7, 25 °C; Km(2,4,6-Trimethylphenylglyoxal) 0.001 M

Reaction: Reduced glutathione + 2,4,6-Trimethylphenylglyoxal <-> 2,4,6-Trimethyl-S-mandelylglutathione (SABIO-RK)